Reaction: S-adenosyl-L-homocysteine + 2 H(+) + (E)-ferulate = (S)-S-adenosyl-L-methionine + caffeic acid
Mass and charge balanced.
Compounds:
- S-adenosyl-L-homocysteine (MNXM1102167; chebi:57856), C14H20N6O5S, charge 0, SMILES NC1=NC=NC2=C1N=CN2[C@@H]1O[C@H](CSCC[C@H]([NH3+])C(=O)[O-])[C@@H](O)[C@H]1O
- H(+) (MNXM1; mnx:PROTON), H, charge 1, SMILES [H+]
- (E)-ferulate (MNXM573; chebi:29749), C10H9O4, charge -1, SMILES COC1=CC(/C=C/C(=O)[O-])=CC=C1O
- (S)-S-adenosyl-L-methionine (MNXM1363766; chebi:142094), C15H23N6O5S, charge 1, SMILES C[S@@+](CC[C@H]([NH3+])C(=O)[O-])C[C@H]1O[C@@H](N2C=NC3=C2N=CN=C3N)[C@H](O)[C@@H]1O
- caffeic acid (MNXM1370996; chebi:36281), C9H8O4, charge 0, SMILES O=C(O)C=CC1=CC(O)=C(O)C=C1

The same reaction in each source database:
- SABIO-RK: S-Adenosyl-L-methionine + Caffeate = S-Adenosyl-L-homocysteine + Ferulate

Names: caffeate O-methyltransferase
EC numbers: 2.1.1.68 (caffeate O-methyltransferase)
Source identifiers: SABIO-RK 14976
MetaNetX MNXR195720
